# Tibulizumab Drug Metabolism (SMP0129601)

Organism: Homo sapiens
Category: Metabolic

## Compounds and other labels in the diagram
Amino acids; Protein